Hexdc, hexosaminidase (glycosyl hydrolase family 20, catalytic domain) containing (Mus musculus)
============================================================

Lipid-related gene in the LIPID MAPS Proteome Database (LMP006579). Gene ID 238023. UniProt Q3U4H6.

Synonyms: BC069960
Alternate names: hexosaminidase D; beta-hexosaminidase D; beta-N-acetylhexosaminidase; N-acetyl-beta-galactosaminidase; hexosaminidase domain-containing protein
Map Location: 11 E2 11
EC Number: 3.2.1.52
Biophysicochemical Properties: Kinetic parameters: KM=0.25 mM for p-nitrophenyl-beta-N-acetylgalactosaminide {ECO:0000269 PubMed:19040401}; pH dependence: Optimum pH is 5.5. {ECO:0000269 PubMed:19040401}; Temperature dependence: Optimum temperature is 37 degrees Celsius. {ECO:0000269 PubMed:19040401};
Catalytic Activity: Hydrolysis of terminal non-reducing N-acetyl- D-hexosamine residues in N-acetyl-beta-D-hexosaminides. {ECO:0000269 PubMed:19040401}.
Enzyme Regulation: Inhibited by O-(2-acetamido-2-deoxy-D- glucopyranosylidene)amino N-phenylcarbamate (PUGNAc). {ECO:0000269 PubMed:19040401}.
Function: Has hexosaminidase activity. {ECO:0000269 PubMed:19040401}.
Similarity: Belongs to the glycosyl hydrolase 20 family. {ECO:0000305}.
Subcellular Location: Cytoplasm {ECO:0000269 PubMed:19040401}. Nucleus {ECO:0000269 PubMed:19040401}.
Subunit: Homodimer; disulfide-linked. {ECO:0000269 PubMed:19040401}.
Tissue Specificity: Ubiquitous. {ECO:0000269 PubMed:19040401}.
KEGG pathways: Other glycan degradation
GO function: beta-N-acetylhexosaminidase activity (IEA)
GO process: carbohydrate metabolic process (IEA)
GO component: cytoplasm (IEA); nucleus (IEA)
Domains: Glycoside hydrolase family 20, catalytic core; Glycoside hydrolase superfamily; Glycoside hydrolase, catalytic domain